MNXR172975: reaction in the MetaNetX namespace

Reaction: Gly-Gly-Arg (MNXM1100246) + coumarin 120 (MNXM16857) = Gly-Gly-Arg-7-Amino-4-methylcoumarin (MNXM1100247) + H2O (WATER)
Not balanced or not checked.
EC numbers: 3.4.21

The same reaction in each source database:
- SABIO-RK 15209: H2O + Gly-Gly-Arg-7-Amino-4-methylcoumarin = NH2Mec + Gly-Gly-Arg
